Ozone (part 38 of 46)
Homo sapiens, Comparative Toxicogenomics Database, MeSH D010126

- [Acrolein co-treated with methacrylaldehyde co-treated with alpha-pinene co-treated with Ozone] results in increased expression of TCTN1 mRNA (PMID 32699268)
- [Air Pollutants results in increased abundance of [Acrolein co-treated with methacrylaldehyde co-treated with alpha-pinene co-treated with Ozone]] which results in increased expression of TCTN1 mRNA (PMID 32699268)
- [Volatile Organic Compounds co-treated with Ozone] results in increased expression of TCTN1 mRNA (PMID 32699268)
- [Acrolein co-treated with methacrylaldehyde co-treated with alpha-pinene co-treated with Ozone] results in increased oxidation of TCTN3 mRNA (PMID 32699268)
- [Air Pollutants results in increased abundance of [Acrolein co-treated with methacrylaldehyde co-treated with alpha-pinene co-treated with Ozone]] which results in increased oxidation of TCTN3 mRNA (PMID 32699268)
- [Volatile Organic Compounds co-treated with Ozone] results in increased oxidation of TCTN3 mRNA (PMID 32699268)
- [Acrolein co-treated with methacrylaldehyde co-treated with alpha-pinene co-treated with Ozone] results in increased oxidation of TDG mRNA (PMID 32699268)
- [Air Pollutants results in increased abundance of [Acrolein co-treated with methacrylaldehyde co-treated with alpha-pinene co-treated with Ozone]] which results in increased oxidation of TDG mRNA (PMID 32699268)
- [Volatile Organic Compounds co-treated with Ozone] results in increased oxidation of TDG mRNA (PMID 32699268)
- [Acrolein co-treated with methacrylaldehyde co-treated with alpha-pinene co-treated with Ozone] results in increased oxidation of TDP1 mRNA (PMID 32699268)
- [Air Pollutants results in increased abundance of [Acrolein co-treated with methacrylaldehyde co-treated with alpha-pinene co-treated with Ozone]] which results in increased oxidation of TDP1 mRNA (PMID 32699268)
- [Volatile Organic Compounds co-treated with Ozone] results in increased oxidation of TDP1 mRNA (PMID 32699268)
- [Acrolein co-treated with methacrylaldehyde co-treated with alpha-pinene co-treated with Ozone] results in increased oxidation of TEAD4 mRNA (PMID 32699268)
- [Air Pollutants results in increased abundance of [Acrolein co-treated with methacrylaldehyde co-treated with alpha-pinene co-treated with Ozone]] which results in increased oxidation of TEAD4 mRNA (PMID 32699268)
- [Volatile Organic Compounds co-treated with Ozone] results in increased oxidation of TEAD4 mRNA (PMID 32699268)
- [Air Pollutants results in increased abundance of Ozone] which affects the expression of TECPR1 mRNA (PMID 35430440)
- [Air Pollutants results in increased abundance of Ozone] which affects the expression of TECR mRNA (PMID 35430440)
- [Acrolein co-treated with methacrylaldehyde co-treated with alpha-pinene co-treated with Ozone] results in increased oxidation of TEDC1 mRNA (PMID 32699268)
- [Air Pollutants results in increased abundance of [Acrolein co-treated with methacrylaldehyde co-treated with alpha-pinene co-treated with Ozone]] which results in increased oxidation of TEDC1 mRNA (PMID 32699268)
- [Volatile Organic Compounds co-treated with Ozone] results in increased oxidation of TEDC1 mRNA (PMID 32699268)
- [Acrolein co-treated with methacrylaldehyde co-treated with alpha-pinene co-treated with Ozone] results in increased oxidation of TEDC2 mRNA (PMID 32699268)
- [Acrolein co-treated with methacrylaldehyde co-treated with Ozone] results in decreased expression of and results in increased oxidation of TEDC2 mRNA (PMID 32845096)
- [Air Pollutants results in increased abundance of [Acrolein co-treated with methacrylaldehyde co-treated with alpha-pinene co-treated with Ozone]] which results in increased oxidation of TEDC2 mRNA (PMID 32699268)
- [Volatile Organic Compounds co-treated with Ozone] results in increased oxidation of TEDC2 mRNA (PMID 32699268)
- [Acrolein co-treated with methacrylaldehyde co-treated with alpha-pinene co-treated with Ozone] results in decreased expression of TENT5A mRNA (PMID 32699268)
- [Air Pollutants results in increased abundance of [Acrolein co-treated with methacrylaldehyde co-treated with alpha-pinene co-treated with Ozone]] which results in decreased expression of TENT5A mRNA (PMID 32699268)
- [Volatile Organic Compounds co-treated with Ozone] results in decreased expression of TENT5A mRNA (PMID 32699268)
- [Acrolein co-treated with methacrylaldehyde co-treated with alpha-pinene co-treated with Ozone] results in increased expression of TEP1 mRNA (PMID 32699268)
- [Air Pollutants results in increased abundance of [Acrolein co-treated with methacrylaldehyde co-treated with alpha-pinene co-treated with Ozone]] which results in increased expression of TEP1 mRNA (PMID 32699268)
- [Air Pollutants results in increased abundance of Ozone] which affects the expression of TEP1 mRNA (PMID 35430440)
- [Volatile Organic Compounds co-treated with Ozone] results in increased expression of TEP1 mRNA (PMID 32699268)
- [Air Pollutants results in increased abundance of Ozone] which affects the expression of TEPSIN mRNA (PMID 35430440)
- [Acrolein co-treated with methacrylaldehyde co-treated with alpha-pinene co-treated with Ozone] results in increased oxidation of TERT mRNA (PMID 32699268)
- [Air Pollutants results in increased abundance of [Acrolein co-treated with methacrylaldehyde co-treated with alpha-pinene co-treated with Ozone]] which results in increased oxidation of TERT mRNA (PMID 32699268)
- [Volatile Organic Compounds co-treated with Ozone] results in increased oxidation of TERT mRNA (PMID 32699268)
- [Acrolein co-treated with methacrylaldehyde co-treated with alpha-pinene co-treated with Ozone] results in increased oxidation of TES mRNA (PMID 32699268)
- [Air Pollutants results in increased abundance of [Acrolein co-treated with methacrylaldehyde co-treated with alpha-pinene co-treated with Ozone]] which results in increased oxidation of TES mRNA (PMID 32699268)
- [Volatile Organic Compounds co-treated with Ozone] results in increased oxidation of TES mRNA (PMID 32699268)
- [Air Pollutants results in increased abundance of Ozone] which affects the expression of TET3 mRNA (PMID 35430440)
- [Acrolein co-treated with methacrylaldehyde co-treated with alpha-pinene co-treated with Ozone] results in increased oxidation of TEX264 mRNA (PMID 32699268)
- [Air Pollutants results in increased abundance of [Acrolein co-treated with methacrylaldehyde co-treated with alpha-pinene co-treated with Ozone]] which results in increased oxidation of TEX264 mRNA (PMID 32699268)
- [Volatile Organic Compounds co-treated with Ozone] results in increased oxidation of TEX264 mRNA (PMID 32699268)
- [Acrolein co-treated with methacrylaldehyde co-treated with Ozone] results in increased oxidation of TFDP2 mRNA (PMID 32845096)
- [Air Pollutants results in increased abundance of Ozone] which affects the expression of TFDP2 mRNA (PMID 35430440)
- [Air Pollutants results in increased abundance of Ozone] which affects the expression of TFE3 mRNA (PMID 35430440)
- [Acrolein co-treated with methacrylaldehyde co-treated with alpha-pinene co-treated with Ozone] results in increased oxidation of TFIP11 mRNA (PMID 32699268)
- [Air Pollutants results in increased abundance of [Acrolein co-treated with methacrylaldehyde co-treated with alpha-pinene co-treated with Ozone]] which results in increased oxidation of TFIP11 mRNA (PMID 32699268)
- [Volatile Organic Compounds co-treated with Ozone] results in increased oxidation of TFIP11 mRNA (PMID 32699268)
- [Acrolein co-treated with methacrylaldehyde co-treated with alpha-pinene co-treated with Ozone] results in decreased expression of and results in increased oxidation of TFPI mRNA (PMID 32699268)
- [Air Pollutants results in increased abundance of [Acrolein co-treated with methacrylaldehyde co-treated with alpha-pinene co-treated with Ozone]] which results in decreased expression of and results in increased oxidation of TFPI mRNA (PMID 32699268)
- [Volatile Organic Compounds co-treated with Ozone] results in decreased expression of and results in increased oxidation of TFPI mRNA (PMID 32699268)
- [Acrolein co-treated with methacrylaldehyde co-treated with alpha-pinene co-treated with Ozone] results in increased oxidation of TFRC mRNA (PMID 32699268)
- [Air Pollutants results in increased abundance of [Acrolein co-treated with methacrylaldehyde co-treated with alpha-pinene co-treated with Ozone]] which results in increased oxidation of TFRC mRNA (PMID 32699268)
- [Volatile Organic Compounds co-treated with Ozone] results in increased oxidation of TFRC mRNA (PMID 32699268)
- [Air Pollutants results in increased abundance of Ozone] which affects the expression of TG mRNA (PMID 35430440)
- [Air Pollutants results in increased abundance of Ozone] which results in increased expression of TGFB1 protein (PMID 29791759)
- [Acrolein co-treated with methacrylaldehyde co-treated with alpha-pinene co-treated with Ozone] results in increased oxidation of TGFB1I1 mRNA (PMID 32699268)
- [Air Pollutants results in increased abundance of [Acrolein co-treated with methacrylaldehyde co-treated with alpha-pinene co-treated with Ozone]] which results in increased oxidation of TGFB1I1 mRNA (PMID 32699268)
- [Volatile Organic Compounds co-treated with Ozone] results in increased oxidation of TGFB1I1 mRNA (PMID 32699268)
- [Air Pollutants results in increased abundance of Ozone] which affects the expression of TGFBI mRNA (PMID 35430440)
- [Acrolein co-treated with methacrylaldehyde co-treated with alpha-pinene co-treated with Ozone] results in increased oxidation of TGFBR1 mRNA (PMID 32699268)
- [Air Pollutants results in increased abundance of [Acrolein co-treated with methacrylaldehyde co-treated with alpha-pinene co-treated with Ozone]] which results in increased oxidation of TGFBR1 mRNA (PMID 32699268)
- [Volatile Organic Compounds co-treated with Ozone] results in increased oxidation of TGFBR1 mRNA (PMID 32699268)
- [Acrolein co-treated with methacrylaldehyde co-treated with alpha-pinene co-treated with Ozone] results in decreased expression of TGIF1 mRNA (PMID 32699268)
- [Air Pollutants results in increased abundance of [Acrolein co-treated with methacrylaldehyde co-treated with alpha-pinene co-treated with Ozone]] which results in decreased expression of TGIF1 mRNA (PMID 32699268)
- [Volatile Organic Compounds co-treated with Ozone] results in decreased expression of TGIF1 mRNA (PMID 32699268)
- [Acrolein co-treated with methacrylaldehyde co-treated with alpha-pinene co-treated with Ozone] affects the expression of TGOLN2 mRNA (PMID 32699268)
- [Acrolein co-treated with methacrylaldehyde co-treated with Ozone] results in increased expression of TGOLN2 mRNA (PMID 32845096)
- [Air Pollutants results in increased abundance of [Acrolein co-treated with methacrylaldehyde co-treated with alpha-pinene co-treated with Ozone]] which affects the expression of TGOLN2 mRNA (PMID 32699268)
- [Volatile Organic Compounds co-treated with Ozone] affects the expression of TGOLN2 mRNA (PMID 32699268)
- [Aripiprazole co-treated with Ozone] results in increased expression of THBD mRNA (PMID 31476115)
- Aripiprazole inhibits the reaction [Ozone results in increased expression of THBS1 mRNA] (PMID 31476115)
- [Air Pollutants results in increased abundance of Ozone] which affects the expression of THBS3 mRNA (PMID 35430440)
- [Acrolein co-treated with methacrylaldehyde co-treated with alpha-pinene co-treated with Ozone] results in increased expression of THEMIS2 mRNA (PMID 32699268)
- [Air Pollutants results in increased abundance of [Acrolein co-treated with methacrylaldehyde co-treated with alpha-pinene co-treated with Ozone]] which results in increased expression of THEMIS2 mRNA (PMID 32699268)
- [Air Pollutants results in increased abundance of Ozone] which affects the expression of THEMIS2 mRNA (PMID 35430440)
- [Volatile Organic Compounds co-treated with Ozone] results in increased expression of THEMIS2 mRNA (PMID 32699268)
- [Acrolein co-treated with methacrylaldehyde co-treated with alpha-pinene co-treated with Ozone] results in increased expression of and results in increased oxidation of THOC1 mRNA (PMID 32699268)
- [Air Pollutants results in increased abundance of [Acrolein co-treated with methacrylaldehyde co-treated with alpha-pinene co-treated with Ozone]] which results in increased expression of and results in increased oxidation of THOC1 mRNA (PMID 32699268)
- [Volatile Organic Compounds co-treated with Ozone] results in increased expression of and results in increased oxidation of THOC1 mRNA (PMID 32699268)
- [Acrolein co-treated with methacrylaldehyde co-treated with alpha-pinene co-treated with Ozone] results in increased oxidation of THOC2 mRNA (PMID 32699268)
- [Air Pollutants results in increased abundance of [Acrolein co-treated with methacrylaldehyde co-treated with alpha-pinene co-treated with Ozone]] which results in increased oxidation of THOC2 mRNA (PMID 32699268)
- [Volatile Organic Compounds co-treated with Ozone] results in increased oxidation of THOC2 mRNA (PMID 32699268)
- [Acrolein co-treated with methacrylaldehyde co-treated with Ozone] results in decreased expression of THOC6 mRNA (PMID 32845096)
- [Acrolein co-treated with methacrylaldehyde co-treated with alpha-pinene co-treated with Ozone] results in decreased expression of and results in increased oxidation of THRB mRNA (PMID 32699268)
- [Air Pollutants results in increased abundance of [Acrolein co-treated with methacrylaldehyde co-treated with alpha-pinene co-treated with Ozone]] which results in decreased expression of and results in increased oxidation of THRB mRNA (PMID 32699268)
- [Volatile Organic Compounds co-treated with Ozone] results in decreased expression of and results in increased oxidation of THRB mRNA (PMID 32699268)
- [Acrolein co-treated with methacrylaldehyde co-treated with alpha-pinene co-treated with Ozone] results in decreased expression of THSD4 mRNA (PMID 32699268)
- [Air Pollutants results in increased abundance of [Acrolein co-treated with methacrylaldehyde co-treated with alpha-pinene co-treated with Ozone]] which results in decreased expression of THSD4 mRNA (PMID 32699268)
- [Volatile Organic Compounds co-treated with Ozone] results in decreased expression of THSD4 mRNA (PMID 32699268)
- [Air Pollutants results in increased abundance of Ozone] which affects the expression of THUMPD3 mRNA (PMID 35430440)
- [[Ozone results in increased oxidation of dimethylselenide] which results in decreased expression of THY1-AS1 mRNA] which results in decreased expression of THY1 mRNA (PMID 33656867)
- [Ozone results in increased oxidation of dimethylselenide] which results in decreased expression of THY1-AS1 mRNA (PMID 33656867)
- [Acrolein co-treated with methacrylaldehyde co-treated with alpha-pinene co-treated with Ozone] results in increased oxidation of TIA1 mRNA (PMID 32699268)
- [Air Pollutants results in increased abundance of [Acrolein co-treated with methacrylaldehyde co-treated with alpha-pinene co-treated with Ozone]] which results in increased oxidation of TIA1 mRNA (PMID 32699268)
- [Volatile Organic Compounds co-treated with Ozone] results in increased oxidation of TIA1 mRNA (PMID 32699268)
- [Acrolein co-treated with methacrylaldehyde co-treated with alpha-pinene co-treated with Ozone] results in increased oxidation of TIAM1 mRNA (PMID 32699268)
- [Air Pollutants results in increased abundance of [Acrolein co-treated with methacrylaldehyde co-treated with alpha-pinene co-treated with Ozone]] which results in increased oxidation of TIAM1 mRNA (PMID 32699268)
- [Volatile Organic Compounds co-treated with Ozone] results in increased oxidation of TIAM1 mRNA (PMID 32699268)
- [Aripiprazole co-treated with Ozone] results in increased expression of TICAM1 mRNA (PMID 31476115)
- [Acrolein co-treated with methacrylaldehyde co-treated with alpha-pinene co-treated with Ozone] results in increased oxidation of TICRR mRNA (PMID 32699268)
- [Air Pollutants results in increased abundance of [Acrolein co-treated with methacrylaldehyde co-treated with alpha-pinene co-treated with Ozone]] which results in increased oxidation of TICRR mRNA (PMID 32699268)
- [Volatile Organic Compounds co-treated with Ozone] results in increased oxidation of TICRR mRNA (PMID 32699268)
- [Air Pollutants results in increased abundance of Ozone] which affects the expression of TIFAB mRNA (PMID 35430440)
- [Air Pollutants results in increased abundance of Ozone] which affects the expression of TIGD1 mRNA (PMID 35430440)
- [Acrolein co-treated with methacrylaldehyde co-treated with alpha-pinene co-treated with Ozone] results in increased oxidation of TIMM17A mRNA (PMID 32699268)
- [Air Pollutants results in increased abundance of [Acrolein co-treated with methacrylaldehyde co-treated with alpha-pinene co-treated with Ozone]] which results in increased oxidation of TIMM17A mRNA (PMID 32699268)
- [Volatile Organic Compounds co-treated with Ozone] results in increased oxidation of TIMM17A mRNA (PMID 32699268)
- [Acrolein co-treated with methacrylaldehyde co-treated with alpha-pinene co-treated with Ozone] results in decreased expression of and results in increased oxidation of TIMM44 mRNA (PMID 32699268)
- [Air Pollutants results in increased abundance of [Acrolein co-treated with methacrylaldehyde co-treated with alpha-pinene co-treated with Ozone]] which results in decreased expression of and results in increased oxidation of TIMM44 mRNA (PMID 32699268)
- [Volatile Organic Compounds co-treated with Ozone] results in decreased expression of and results in increased oxidation of TIMM44 mRNA (PMID 32699268)
- [Acrolein co-treated with methacrylaldehyde co-treated with alpha-pinene co-treated with Ozone] results in decreased expression of TIMM50 mRNA (PMID 32699268)
- [Air Pollutants results in increased abundance of [Acrolein co-treated with methacrylaldehyde co-treated with alpha-pinene co-treated with Ozone]] which results in decreased expression of TIMM50 mRNA (PMID 32699268)
- [Volatile Organic Compounds co-treated with Ozone] results in decreased expression of TIMM50 mRNA (PMID 32699268)
- [Acrolein co-treated with methacrylaldehyde co-treated with alpha-pinene co-treated with Ozone] results in increased expression of TINF2 mRNA (PMID 32699268)
- [Air Pollutants results in increased abundance of [Acrolein co-treated with methacrylaldehyde co-treated with alpha-pinene co-treated with Ozone]] which results in increased expression of TINF2 mRNA (PMID 32699268)
- [Air Pollutants results in increased abundance of Ozone] which affects the expression of TINF2 mRNA (PMID 35430440)
- [Volatile Organic Compounds co-treated with Ozone] results in increased expression of TINF2 mRNA (PMID 32699268)
- [Air Pollutants results in increased abundance of Ozone] which affects the expression of TIPRL mRNA (PMID 35430440)
- [Acrolein co-treated with methacrylaldehyde co-treated with alpha-pinene co-treated with Ozone] results in decreased expression of and results in increased oxidation of TJP2 mRNA (PMID 32699268)
- [Air Pollutants results in increased abundance of [Acrolein co-treated with methacrylaldehyde co-treated with alpha-pinene co-treated with Ozone]] which results in decreased expression of and results in increased oxidation of TJP2 mRNA (PMID 32699268)
- [Air Pollutants results in increased abundance of Ozone] which affects the expression of TJP2 mRNA (PMID 35430440)
- [Volatile Organic Compounds co-treated with Ozone] results in decreased expression of and results in increased oxidation of TJP2 mRNA (PMID 32699268)
- [Acrolein co-treated with methacrylaldehyde co-treated with alpha-pinene co-treated with Ozone] results in increased expression of TLE3 mRNA (PMID 32699268)
- [Air Pollutants results in increased abundance of [Acrolein co-treated with methacrylaldehyde co-treated with alpha-pinene co-treated with Ozone]] which results in increased expression of TLE3 mRNA (PMID 32699268)
- [Air Pollutants results in increased abundance of Ozone] which affects the expression of TLE3 mRNA (PMID 35430440)
- [Volatile Organic Compounds co-treated with Ozone] results in increased expression of TLE3 mRNA (PMID 32699268)
- [Air Pollutants results in increased abundance of Ozone] which affects the expression of TLE4 mRNA (PMID 35430440)
- [Acrolein co-treated with methacrylaldehyde co-treated with alpha-pinene co-treated with Ozone] results in decreased expression of and results in increased oxidation of TLN2 mRNA (PMID 32699268)
- [Acrolein co-treated with methacrylaldehyde co-treated with Ozone] results in decreased expression of TLN2 mRNA (PMID 32845096)
- [Air Pollutants results in increased abundance of [Acrolein co-treated with methacrylaldehyde co-treated with alpha-pinene co-treated with Ozone]] which results in decreased expression of and results in increased oxidation of TLN2 mRNA (PMID 32699268)
- [Volatile Organic Compounds co-treated with Ozone] results in decreased expression of and results in increased oxidation of TLN2 mRNA (PMID 32699268)
- [Aripiprazole co-treated with Ozone] results in decreased expression of TLR3 mRNA (PMID 31476115)
- [Acrolein co-treated with methacrylaldehyde co-treated with alpha-pinene co-treated with Ozone] results in decreased expression of TLR4 mRNA (PMID 32699268)
- [Air Pollutants results in increased abundance of [Acrolein co-treated with methacrylaldehyde co-treated with alpha-pinene co-treated with Ozone]] which results in decreased expression of TLR4 mRNA (PMID 32699268)
- [Volatile Organic Compounds co-treated with Ozone] results in decreased expression of TLR4 mRNA (PMID 32699268)
- [Aripiprazole co-treated with Ozone] results in decreased expression of TLR5 mRNA (PMID 31476115)
- [Air Pollutants results in increased abundance of Ozone] which affects the expression of TLR8 mRNA (PMID 35430440)
- [[Ozone results in increased oxidation of dimethylselenide] which results in decreased expression of TM4SF19-AS1 mRNA] which results in decreased expression of TM4SF19 mRNA (PMID 33656867)
- [Ozone results in increased oxidation of dimethylselenide] which results in decreased expression of TM4SF19-AS1 mRNA (PMID 33656867)
- [Acrolein co-treated with methacrylaldehyde co-treated with alpha-pinene co-treated with Ozone] results in increased oxidation of TM7SF2 mRNA (PMID 32699268)
- [Air Pollutants results in increased abundance of [Acrolein co-treated with methacrylaldehyde co-treated with alpha-pinene co-treated with Ozone]] which results in increased oxidation of TM7SF2 mRNA (PMID 32699268)
- [Volatile Organic Compounds co-treated with Ozone] results in increased oxidation of TM7SF2 mRNA (PMID 32699268)
- [Acrolein co-treated with methacrylaldehyde co-treated with alpha-pinene co-treated with Ozone] results in increased expression of and results in increased oxidation of TMBIM6 mRNA (PMID 32699268)
- [Air Pollutants results in increased abundance of [Acrolein co-treated with methacrylaldehyde co-treated with alpha-pinene co-treated with Ozone]] which results in increased expression of and results in increased oxidation of TMBIM6 mRNA (PMID 32699268)
- [Air Pollutants results in increased abundance of Ozone] which affects the expression of TMBIM6 mRNA (PMID 35430440)
- [Volatile Organic Compounds co-treated with Ozone] results in increased expression of and results in increased oxidation of TMBIM6 mRNA (PMID 32699268)
- [Air Pollutants results in increased abundance of Ozone] which affects the expression of TMC4 mRNA (PMID 35430440)
- [Acrolein co-treated with methacrylaldehyde co-treated with alpha-pinene co-treated with Ozone] results in increased expression of TMC6 mRNA (PMID 32699268)
- [Air Pollutants results in increased abundance of [Acrolein co-treated with methacrylaldehyde co-treated with alpha-pinene co-treated with Ozone]] which results in increased expression of TMC6 mRNA (PMID 32699268)
- [Air Pollutants results in increased abundance of Ozone] which affects the expression of TMC6 mRNA (PMID 35430440)
- [Volatile Organic Compounds co-treated with Ozone] results in increased expression of TMC6 mRNA (PMID 32699268)
- [Air Pollutants results in increased abundance of Ozone] which affects the expression of TMCO4 mRNA (PMID 35430440)
- [Acrolein co-treated with methacrylaldehyde co-treated with alpha-pinene co-treated with Ozone] results in increased oxidation of TMED2 mRNA (PMID 32699268)
- [Acrolein co-treated with methacrylaldehyde co-treated with Ozone] results in increased oxidation of TMED2 mRNA (PMID 32845096)
- [Air Pollutants results in increased abundance of [Acrolein co-treated with methacrylaldehyde co-treated with alpha-pinene co-treated with Ozone]] which results in increased oxidation of TMED2 mRNA (PMID 32699268)
- [Volatile Organic Compounds co-treated with Ozone] results in increased oxidation of TMED2 mRNA (PMID 32699268)
- [Acrolein co-treated with methacrylaldehyde co-treated with alpha-pinene co-treated with Ozone] results in increased expression of TMEM106C mRNA (PMID 32699268)
- [Air Pollutants results in increased abundance of [Acrolein co-treated with methacrylaldehyde co-treated with alpha-pinene co-treated with Ozone]] which results in increased expression of TMEM106C mRNA (PMID 32699268)
- [Volatile Organic Compounds co-treated with Ozone] results in increased expression of TMEM106C mRNA (PMID 32699268)
- [Air Pollutants results in increased abundance of Ozone] which affects the expression of TMEM119 mRNA (PMID 35430440)
- [Acrolein co-treated with methacrylaldehyde co-treated with alpha-pinene co-treated with Ozone] results in increased oxidation of TMEM14B mRNA (PMID 32699268)
- [Air Pollutants results in increased abundance of [Acrolein co-treated with methacrylaldehyde co-treated with alpha-pinene co-treated with Ozone]] which results in increased oxidation of TMEM14B mRNA (PMID 32699268)
- [Volatile Organic Compounds co-treated with Ozone] results in increased oxidation of TMEM14B mRNA (PMID 32699268)
- [Air Pollutants results in increased abundance of Ozone] which affects the expression of TMEM160 mRNA (PMID 35430440)
- [Acrolein co-treated with methacrylaldehyde co-treated with alpha-pinene co-treated with Ozone] results in increased oxidation of TMEM161A mRNA (PMID 32699268)
- [Air Pollutants results in increased abundance of [Acrolein co-treated with methacrylaldehyde co-treated with alpha-pinene co-treated with Ozone]] which results in increased oxidation of TMEM161A mRNA (PMID 32699268)
- [Volatile Organic Compounds co-treated with Ozone] results in increased oxidation of TMEM161A mRNA (PMID 32699268)
- [Acrolein co-treated with methacrylaldehyde co-treated with alpha-pinene co-treated with Ozone] results in increased expression of TMEM161B mRNA (PMID 32699268)
- [Air Pollutants results in increased abundance of [Acrolein co-treated with methacrylaldehyde co-treated with alpha-pinene co-treated with Ozone]] which results in increased expression of TMEM161B mRNA (PMID 32699268)
- [Volatile Organic Compounds co-treated with Ozone] results in increased expression of TMEM161B mRNA (PMID 32699268)
- [Acrolein co-treated with methacrylaldehyde co-treated with alpha-pinene co-treated with Ozone] results in increased oxidation of TMEM167A mRNA (PMID 32699268)
- [Air Pollutants results in increased abundance of [Acrolein co-treated with methacrylaldehyde co-treated with alpha-pinene co-treated with Ozone]] which results in increased oxidation of TMEM167A mRNA (PMID 32699268)
- [Volatile Organic Compounds co-treated with Ozone] results in increased oxidation of TMEM167A mRNA (PMID 32699268)
- [Air Pollutants results in increased abundance of Ozone] which affects the expression of TMEM18 mRNA (PMID 35430440)
- [Air Pollutants results in increased abundance of Ozone] which affects the expression of TMEM184B mRNA (PMID 35430440)
- [Acrolein co-treated with methacrylaldehyde co-treated with alpha-pinene co-treated with Ozone] results in decreased expression of TMEM209 mRNA (PMID 32699268)
- [Air Pollutants results in increased abundance of [Acrolein co-treated with methacrylaldehyde co-treated with alpha-pinene co-treated with Ozone]] which results in decreased expression of TMEM209 mRNA (PMID 32699268)
- [Air Pollutants results in increased abundance of Ozone] which affects the expression of TMEM209 mRNA (PMID 35430440)
- [Volatile Organic Compounds co-treated with Ozone] results in decreased expression of TMEM209 mRNA (PMID 32699268)
- [Acrolein co-treated with methacrylaldehyde co-treated with alpha-pinene co-treated with Ozone] results in increased oxidation of TMEM214 mRNA (PMID 32699268)
- [Acrolein co-treated with methacrylaldehyde co-treated with Ozone] results in increased oxidation of TMEM214 mRNA (PMID 32845096)
- [Air Pollutants results in increased abundance of [Acrolein co-treated with methacrylaldehyde co-treated with alpha-pinene co-treated with Ozone]] which results in increased oxidation of TMEM214 mRNA (PMID 32699268)
- [Air Pollutants results in increased abundance of Ozone] which affects the expression of TMEM214 mRNA (PMID 35430440)
- [Volatile Organic Compounds co-treated with Ozone] results in increased oxidation of TMEM214 mRNA (PMID 32699268)
- [Air Pollutants results in increased abundance of Ozone] which affects the expression of TMEM216 mRNA (PMID 35430440)
- [Air Pollutants results in increased abundance of Ozone] which affects the expression of TMEM229B mRNA (PMID 35430440)
- [Acrolein co-treated with methacrylaldehyde co-treated with alpha-pinene co-treated with Ozone] results in decreased expression of TMEM230 mRNA (PMID 32699268)
- [Air Pollutants results in increased abundance of [Acrolein co-treated with methacrylaldehyde co-treated with alpha-pinene co-treated with Ozone]] which results in decreased expression of TMEM230 mRNA (PMID 32699268)
